Curated chemical-gene interactions, Comparative Toxicogenomics Database (part 9 of 14)
Organism: Mus musculus

- PPARA protein affects the reaction [the compound results in decreased expression of LIFR mRNA] (PMID 16221962, 17321000)
- PPARA protein promotes the reaction [the compound results in decreased expression of LIFR mRNA] (PMID 20059764)
- [the compound binds to and results in increased activity of PPARA protein] which results in decreased expression of LIMD2 mRNA (PMID 19710929)
- [the compound co-treated with PPARA] results in decreased expression of LIN7A mRNA (PMID 20813756)
- [the compound binds to and results in increased activity of PPARA protein] which results in increased expression of LIPA mRNA (PMID 19710929)
- [the compound co-treated with PPARA] results in decreased expression of LIPC mRNA (PMID 20813756)
- [the compound binds to and results in increased activity of PPARA protein] which results in increased expression of LIPE mRNA (PMID 19710929)
- [the compound binds to and results in increased activity of PPARA protein] which results in increased expression of LLGL1 mRNA (PMID 19710929)
- [the compound binds to and results in increased activity of PPARA protein] which results in decreased expression of LMAN1L mRNA (PMID 19710929)
- [the compound binds to and results in increased activity of PPARA protein] which results in increased expression of LMAN2L mRNA (PMID 19710929)
- [the compound binds to and results in increased activity of PPARA protein] which results in increased expression of LMO4 mRNA (PMID 19710929)
- PPARA protein affects the reaction [the compound results in decreased expression of LNX1 mRNA] (PMID 21318169)
- [the compound binds to and results in increased activity of PPARA protein] which results in increased expression of LONP2 mRNA (PMID 19710929)
- [the compound binds to and results in increased activity of PPARA protein] which results in decreased expression of LONRF3 mRNA (PMID 19710929)
- [the compound binds to and results in increased activity of PPARA protein] which results in increased expression of LPIN2 mRNA (PMID 19710929)
- PPARA protein promotes the reaction [the compound results in decreased expression of LPIN2 mRNA] (PMID 19850644)
- PPARA gene mutant form inhibits the reaction [the compound results in increased expression of LPL mRNA] (PMID 28049043)
- PPARA protein affects the reaction [the compound results in increased expression of LPL mRNA] (PMID 16221962)
- PPARA protein promotes the reaction [the compound results in increased expression of LPL mRNA] (PMID 17950772, 20059764)
- [the compound binds to and results in increased activity of PPARA protein] which results in increased expression of LPXN mRNA (PMID 19710929)
- [the compound binds to and results in increased activity of PPARA protein] which results in increased expression of LRATD1 mRNA (PMID 19710929)
- [the compound binds to and results in increased activity of PPARA protein] which results in increased expression of LRFN3 mRNA (PMID 19710929)
- [the compound binds to and results in increased activity of PPARA protein] which results in increased expression of LRP4 mRNA (PMID 19710929)
- [the compound co-treated with PPARA] results in increased expression of LRR1 mRNA (PMID 20813756)
- [the compound binds to and results in increased activity of PPARA protein] which results in decreased expression of LRRC3 mRNA (PMID 19710929)
- [the compound binds to and results in increased activity of PPARA protein] which results in increased expression of LRRC39 mRNA (PMID 19710929)
- [the compound co-treated with PPARA] results in increased expression of LRRC39 mRNA (PMID 20813756)
- [the compound binds to and results in increased activity of PPARA protein] which results in increased expression of LRRC4B mRNA (PMID 19710929)
- [the compound binds to and results in increased activity of PPARA protein] which results in decreased expression of LSP1 mRNA (PMID 19710929)
- [the compound co-treated with PPARA] results in decreased expression of LST1 mRNA (PMID 20813756)
- PPARA protein promotes the reaction [the compound results in increased expression of LTB4R1 mRNA] (PMID 20059764)
- [the compound binds to and results in increased activity of PPARA protein] which results in decreased expression of LTBP4 mRNA (PMID 19710929)
- [the compound binds to and results in increased activity of PPARA protein] which results in increased expression of LTO1 mRNA (PMID 19710929)
- [the compound co-treated with PPARA] results in decreased expression of LY6C mRNA (PMID 20813756)
- [the compound binds to and results in increased activity of PPARA protein] which results in increased expression of LY6D mRNA (PMID 19710929)
- PPARA protein promotes the reaction [the compound results in decreased expression of LY6E mRNA] (PMID 20059764)
- [the compound binds to and results in increased activity of PPARA protein] which results in decreased expression of LYVE1 mRNA (PMID 19710929)
- [the compound binds to and results in increased activity of PPARA protein] which results in increased expression of MAB21L2 mRNA (PMID 19710929)
- PPARA protein promotes the reaction [the compound results in increased expression of MAD2L1 mRNA] (PMID 17950772)
- [the compound binds to and results in increased activity of PPARA protein] which results in decreased expression of MAFF mRNA (PMID 19710929)
- PPARA protein promotes the reaction [the compound results in increased expression of MAGEA9 mRNA] (PMID 20059764)
- [the compound binds to and results in increased activity of PPARA protein] which results in decreased expression of MAGEL2 mRNA (PMID 19710929)
- [the compound binds to and results in increased activity of PPARA protein] which results in decreased expression of MAGT1 mRNA (PMID 19710929)
- [the compound binds to and results in increased activity of PPARA protein] which results in increased expression of MAMDC2 mRNA (PMID 19710929)
- [the compound binds to and results in increased activity of PPARA protein] which results in decreased expression of MANBAL mRNA (PMID 19710929)
- [the compound binds to and results in increased activity of PPARA protein] which results in decreased expression of MANF mRNA (PMID 19710929)
- PPARA protein affects the reaction [the compound results in increased expression of MAP1LC3A mRNA] (PMID 21318169)
- PPARA protein affects the reaction [the compound results in increased expression of MAP1LC3B mRNA] (PMID 21318169)
- [the compound binds to and results in increased activity of PPARA protein] which results in increased expression of MAP2K2 mRNA (PMID 19710929)
- [the compound binds to and results in increased activity of PPARA protein] which results in increased expression of MAP2K5 mRNA (PMID 19710929)
- [the compound co-treated with PPARA] results in decreased expression of MAP2K6 mRNA (PMID 20813756)
- [the compound co-treated with PPARA] results in increased expression of MAP3K13 mRNA (PMID 20813756)
- [the compound binds to and results in increased activity of PPARA protein] which results in increased expression of MAP3K4 mRNA (PMID 19710929)
- [the compound binds to and results in increased activity of PPARA protein] which results in increased expression of MAP3K8 mRNA (PMID 19710929)
- [the compound binds to and results in increased activity of PPARA protein] which results in decreased expression of MAP4K1 mRNA (PMID 19710929)
- PPARA protein promotes the reaction [the compound results in increased expression of MAP4K1 mRNA] (PMID 20059764)
- PPARA protein affects the reaction [the compound results in increased expression of MAP4K4 mRNA] (PMID 21318169)
- 2-(2-amino-3-methoxyphenyl)-4H-1-benzopyran-4-one inhibits the reaction [the compound results in increased phosphorylation of MAPK1 protein] (PMID 18602970)
- [the compound binds to and results in increased activity of PPARA protein] which results in decreased expression of MAPK12 mRNA (PMID 19710929)
- [the compound co-treated with PPARA] results in increased expression of MAPK13 mRNA (PMID 20813756)
- PPARA protein promotes the reaction [the compound results in increased expression of MAPK13 mRNA] (PMID 17950772)
- 2-(2-amino-3-methoxyphenyl)-4H-1-benzopyran-4-one inhibits the reaction [the compound results in increased phosphorylation of MAPK3 protein] (PMID 18602970)
- PPARA protein promotes the reaction [the compound results in decreased expression of MAPK3 mRNA] (PMID 20059764)
- [the compound binds to and results in increased activity of PPARA protein] which results in increased expression of MAPRE3 mRNA (PMID 19710929)
- PPARA protein affects the reaction [the compound results in increased expression of MARCHF8 mRNA] (PMID 21318169)
- PPARA protein promotes the reaction [the compound results in decreased expression of MASP1 mRNA] (PMID 17950772)
- [the compound co-treated with PPARA] results in decreased expression of MASP2 mRNA (PMID 20813756)
- PPARA protein promotes the reaction [the compound results in decreased expression of MASP2 mRNA] (PMID 17950772)
- [the compound binds to and results in increased activity of PPARA protein] which results in increased expression of MAST4 mRNA (PMID 19710929)
- PPARA protein promotes the reaction [the compound results in increased expression of MAT2A mRNA] (PMID 17950772)
- [the compound binds to and results in increased activity of PPARA protein] which results in increased expression of MAX mRNA (PMID 19710929)
- [the compound binds to and results in increased activity of PPARA protein] which results in decreased expression of MBL2 mRNA (PMID 19710929)
- PPARA protein promotes the reaction [the compound results in decreased expression of MBL2 mRNA] (PMID 18467677)
- [the compound binds to and results in increased activity of PPARA protein] which results in increased expression of MBLAC1 mRNA (PMID 19710929)
- [the compound binds to and results in increased activity of PPARA protein] which results in decreased expression of MBLAC2 mRNA (PMID 19710929)
- PPARA protein promotes the reaction [the compound results in decreased expression of MC1R mRNA] (PMID 17950772)
- [the compound binds to and results in increased activity of PPARA protein] which results in increased expression of MCAT mRNA (PMID 19710929)
- [the compound binds to and results in increased activity of PPARA protein] which results in decreased expression of MCCC2 mRNA (PMID 19710929)
- [the compound co-treated with PPARA] results in decreased expression of MCM10 mRNA (PMID 20813756)
- [the compound co-treated with PPARA] results in increased expression of MCM2 mRNA (PMID 20813756)
- [the compound co-treated with Pregnenolone Carbonitrile] results in increased expression of MCM2 mRNA (PMID 23626729)
- PPARA protein promotes the reaction [the compound results in increased expression of MCM2 mRNA] (PMID 17950772)
- PPARA protein promotes the reaction [the compound results in increased expression of MCM3 mRNA] (PMID 17950772)
- PPARA protein promotes the reaction [the compound results in increased expression of MCM4 mRNA] (PMID 17950772)
- [the compound co-treated with PPARA] results in increased expression of MCM5 mRNA (PMID 20813756)
- PPARA protein promotes the reaction [the compound results in increased expression of MCM5 mRNA] (PMID 17950772)
- PPARA protein promotes the reaction [the compound results in increased expression of MCM6 mRNA] (PMID 17950772)
- [the compound co-treated with PPARA] results in increased expression of MCM7 mRNA (PMID 20813756)
- PPARA protein promotes the reaction [the compound results in increased expression of MCM7 mRNA] (PMID 17950772)
- [the compound co-treated with PPARA] results in increased expression of MCM8 mRNA (PMID 20813756)
- PPARA protein promotes the reaction [the compound results in increased expression of MCM8 mRNA] (PMID 17950772)
- PPARA protein promotes the reaction [the compound results in decreased expression of MCRS1 mRNA] (PMID 20059764)
- PPARA protein promotes the reaction [the compound results in increased expression of MDFIC mRNA] (PMID 20059764)
- [the compound binds to and results in increased activity of PPARA protein] which results in decreased expression of MDH1B mRNA (PMID 19710929)
- [the compound binds to and results in increased activity of PPARA protein] which results in increased expression of MDN1 mRNA (PMID 19710929)
- [the compound co-treated with PPARA] results in increased expression of ME1 mRNA (PMID 20813756)
- PPARA protein affects the reaction [the compound results in increased expression of ME1 mRNA] (PMID 15777286, 16489205)
- PPARA protein promotes the reaction [the compound results in increased expression of ME1 mRNA] (PMID 20059764)
- MED1 protein promotes the reaction [the compound affects the localization of NR1I3 protein] (PMID 17962186)
- MED1 protein results in increased susceptibility to the compound (PMID 20007298)
- the compound promotes the reaction [PPARA protein binds to MED1 protein] (PMID 20123618)
- [the compound binds to and results in increased activity of PPARA protein] which results in decreased expression of MED11 mRNA (PMID 19710929)
- [the compound binds to and results in increased activity of PPARA protein] which results in increased expression of MED27 mRNA (PMID 19710929)
- [the compound binds to and results in increased activity of PPARA protein] which results in increased expression of MEF2D mRNA (PMID 19710929)
- PPARA protein promotes the reaction [the compound results in decreased expression of MEG3 mRNA] (PMID 20059764)
- [the compound co-treated with PPARA] results in increased expression of MEGF9 mRNA (PMID 20813756)
- PPARA protein promotes the reaction [the compound results in increased expression of MEIG1 mRNA] (PMID 17950772)
- PPARA protein promotes the reaction [the compound results in decreased expression of MELA mRNA] (PMID 20059764)
- PPARA protein promotes the reaction [the compound results in decreased expression of MEN1 mRNA] (PMID 20059764)
- [the compound binds to and results in increased activity of PPARA protein] which results in increased expression of METTL9 mRNA (PMID 19710929)
- [the compound binds to and results in increased activity of PPARA protein] which results in increased expression of MGLL mRNA (PMID 19710929)
- [the compound co-treated with PPARA] results in increased expression of MGLL mRNA (PMID 20813756)
- [the compound co-treated with PPARA] results in increased expression of MGST3 mRNA (PMID 20813756)
- [the compound binds to and results in increased activity of PPARA protein] which results in increased expression of MIA2 mRNA (PMID 19710929)
- [the compound binds to and results in increased activity of PPARA protein] which results in decreased expression of MIIP mRNA (PMID 19710929)
- [the compound binds to and results in increased activity of PPARA protein] which results in increased expression of MINDY1 mRNA (PMID 19710929)
- PPARA protein promotes the reaction [the compound results in decreased expression of MIP mRNA] (PMID 17950772)
- PPARA protein promotes the reaction [the compound results in increased expression of MKI67 mRNA] (PMID 17950772)
- [the compound binds to and results in increased activity of PPARA protein] which results in increased expression of MLANA mRNA (PMID 19710929)
- [the compound binds to and results in increased activity of PPARA protein] which results in increased expression of MLLT11 mRNA (PMID 19710929)
- [the compound binds to and results in increased activity of PPARA protein] which results in decreased expression of MLX mRNA (PMID 19710929)
- the compound inhibits the reaction [Ethanol results in increased expression of MLXIPL mRNA] (PMID 18620774)
- PPARA protein promotes the reaction [the compound results in increased expression of MLYCD mRNA] (PMID 17950772)
- [the compound binds to and results in increased activity of PPARA protein] which results in decreased expression of MMP8 mRNA (PMID 19710929)
- [the compound co-treated with PPARA] results in increased expression of MMS22L mRNA (PMID 20813756)
- [the compound binds to and results in increased activity of PPARA protein] which results in decreased expression of MMUT mRNA (PMID 19710929)
- [the compound binds to and results in increased activity of PPARA protein] which results in increased expression of MOG mRNA (PMID 19710929)
- [the compound binds to and results in increased activity of PPARA protein] which results in increased expression of MOGAT1 mRNA (PMID 19710929)
- PPARA protein promotes the reaction [the compound results in increased expression of MOGAT1 mRNA] (PMID 17950772)
- [the compound binds to and results in increased activity of PPARA protein] which results in increased expression of MORC4 mRNA (PMID 19710929)
- PPARA protein promotes the reaction [the compound results in increased expression of MPDU1 mRNA] (PMID 20059764)
- [the compound binds to and results in increased activity of PPARA protein] which results in decreased expression of MPEG1 mRNA (PMID 19710929)
- [the compound binds to and results in increased activity of PPARA protein] which results in decreased expression of MPHOSPH6 mRNA (PMID 19710929)
- [the compound binds to and results in increased activity of PPARA protein] which results in decreased expression of MPHOSPH8 mRNA (PMID 19710929)
- the compound inhibits the reaction [Bleomycin results in increased activity of MPO protein] (PMID 16317386)
- [the compound binds to and results in increased activity of PPARA protein] which results in increased expression of MPP1 mRNA (PMID 19710929)
- PPARA protein promotes the reaction [the compound results in increased expression of MPP1 mRNA] (PMID 20059764)
- [the compound binds to and results in increased activity of PPARA protein] which results in decreased expression of MPST mRNA (PMID 19710929)
- [the compound binds to and results in increased activity of PPARA protein] which results in increased expression of MPST mRNA (PMID 19710929)
- [the compound binds to and results in increased activity of PPARA protein] which results in decreased expression of MPV17L2 mRNA (PMID 19710929)
- [the compound co-treated with PPARA] results in decreased expression of MR1 mRNA (PMID 20813756)
- [the compound co-treated with PPARA] results in increased expression of MRAP mRNA (PMID 20813756)
- PPARA protein promotes the reaction [the compound results in increased expression of MRE11A mRNA] (PMID 17950772)
- NCF1 protein promotes the reaction [the compound results in decreased expression of MRGPRE mRNA] (PMID 17950772)
- [the compound binds to and results in increased activity of PPARA protein] which results in decreased expression of MRO mRNA (PMID 19710929)
- [the compound binds to and results in increased activity of PPARA protein] which results in decreased expression of MS4A15 mRNA (PMID 19710929)
- [the compound binds to and results in increased activity of PPARA protein] which results in decreased expression of MS4A6B mRNA (PMID 19710929)
- [the compound binds to and results in increased activity of PPARA protein] which results in decreased expression of MSH2 mRNA (PMID 19710929)
- [the compound binds to and results in increased activity of PPARA protein] which results in decreased expression of MSMO1 mRNA (PMID 19710929)
- [the compound binds to and results in increased activity of PPARA protein] which results in decreased expression of MT1 mRNA (PMID 19710929)
- the compound inhibits the reaction [1-Naphthylisothiocyanate results in increased expression of MT1 mRNA] (PMID 27853831)
- PPARA protein affects the reaction [the compound inhibits the reaction [1-Naphthylisothiocyanate results in increased expression of MT1 mRNA]] (PMID 27853831)
- PPARA protein affects the reaction [the compound results in decreased expression of MT1 mRNA] (PMID 17321000)
- the compound inhibits the reaction [1-Naphthylisothiocyanate results in increased expression of MT2 mRNA] (PMID 27853831)
- PPARA protein affects the reaction [the compound inhibits the reaction [1-Naphthylisothiocyanate results in increased expression of MT2 mRNA]] (PMID 27853831)
- PPARA protein affects the reaction [the compound results in decreased expression of MT2 mRNA] (PMID 17321000)
- PPARA protein promotes the reaction [the compound results in decreased expression of MT2 mRNA] (PMID 19850644, 20059764)
- [the compound binds to and results in increased activity of PPARA protein] which results in decreased expression of MT4 mRNA (PMID 19710929)
- [the compound binds to and results in increased activity of PPARA protein] which results in decreased expression of MTHFD2 mRNA (PMID 19710929)
- PPARA protein promotes the reaction [the compound results in increased expression of MTM1 mRNA] (PMID 17950772)
- [the compound binds to and results in increased activity of PPARA protein] which results in increased expression of MTMR12 mRNA (PMID 19710929)
- [the compound binds to and results in increased activity of PPARA protein] which results in decreased expression of MTMR4 mRNA (PMID 19710929)
- [the compound binds to and results in increased activity of PPARA protein] which results in decreased expression of MTMR7 mRNA (PMID 19710929)
- PPARA protein promotes the reaction [the compound results in decreased expression of MTMR7 mRNA] (PMID 20059764)
- [the compound binds to and results in increased activity of PPARA protein] which results in decreased expression of MTNR1A mRNA (PMID 19710929)
- [the compound binds to and results in increased activity of PPARA protein] which results in increased expression of MTTP mRNA (PMID 19710929)
- PPARA protein affects the reaction [the compound results in increased expression of MTTP mRNA] (PMID 15537571)
- [the compound binds to and results in increased activity of PPARA protein] which results in increased expression of MUC1 mRNA (PMID 19710929)
- PPARA protein promotes the reaction [the compound results in decreased expression of MUG1 mRNA] (PMID 20059764)
- [the compound co-treated with PPARA] results in decreased expression of MUG2 mRNA (PMID 20813756)
- PPARA protein promotes the reaction [the compound results in decreased expression of MUG3-PS mRNA] (PMID 20059764)
- PPARA protein promotes the reaction [the compound results in decreased expression of MUP1 mRNA] (PMID 17950772)
- [the compound co-treated with PPARA] results in decreased expression of MUP3 mRNA (PMID 20813756)
- [the compound co-treated with PPARA] results in decreased expression of MUP5 mRNA (PMID 20813756)
- PPARA protein promotes the reaction [the compound results in increased expression of MVD mRNA] (PMID 17950772)
- [the compound binds to and results in increased activity of PPARA protein] which results in decreased expression of MVK mRNA (PMID 19710929)
- [the compound binds to and results in increased activity of PPARA protein] which results in increased expression of MYBL1 mRNA (PMID 19710929)
- PPARA protein affects the reaction [the compound results in decreased expression of MYCBP2 mRNA] (PMID 21318169)
- PPARA protein promotes the reaction [the compound results in decreased expression of MYH10 mRNA] (PMID 17950772)
- [the compound binds to and results in increased activity of PPARA protein] which results in increased expression of MYH3 mRNA (PMID 19710929)
- [the compound binds to and results in increased activity of PPARA protein] which results in increased expression of MYLK mRNA (PMID 19710929)
- [the compound binds to and results in increased activity of PPARA protein] which results in decreased expression of MYO1B mRNA (PMID 19710929)
- PPARA protein promotes the reaction [the compound results in decreased expression of MYO1B mRNA] (PMID 20059764)
- [the compound co-treated with PPARA] results in decreased expression of MYO1H mRNA (PMID 20813756)
- [the compound binds to and results in increased activity of PPARA protein] which results in increased expression of MYO5A mRNA (PMID 19710929)
- [the compound binds to and results in increased activity of PPARA protein] which results in increased expression of MYO5B mRNA (PMID 19710929)
- PPARA protein promotes the reaction [the compound results in increased expression of MYO5B mRNA] (PMID 20059764)
- [the compound binds to and results in increased activity of PPARA protein] which results in increased expression of MYOM1 mRNA (PMID 19710929)
- [the compound co-treated with PPARA] results in increased expression of MYOM1 mRNA (PMID 20813756)
- [the compound binds to and results in increased activity of PPARA protein] which results in decreased expression of MYOT mRNA (PMID 19710929)
- [the compound binds to and results in increased activity of PPARA protein] which results in decreased expression of N4BP2L1 mRNA (PMID 19710929)
- [the compound binds to and results in increased activity of PPARA protein] which results in increased expression of NAA50 mRNA (PMID 19710929)
- PPARA protein promotes the reaction [the compound results in decreased expression of NAB2 mRNA] (PMID 20059764)
- PPARA protein promotes the reaction [the compound results in increased expression of NAP1L1 mRNA] (PMID 17950772, 20059764)
- [the compound co-treated with PPARA] results in decreased expression of NAPEPLD mRNA (PMID 20813756)
- [the compound co-treated with PPARA] results in decreased expression of NAT8F1 mRNA (PMID 20813756)
- [the compound co-treated with PPARA] results in increased expression of NAT8L mRNA (PMID 20813756)
- [the compound binds to and results in increased activity of PPARA protein] which results in increased expression of NBN mRNA (PMID 19710929)
- PPARA protein promotes the reaction [the compound results in increased expression of NBN mRNA] (PMID 17950772)
- [the compound co-treated with PPARA] results in increased expression of NCALD mRNA (PMID 20813756)
- [the compound co-treated with PPARA] results in increased expression of NCAPG mRNA (PMID 20813756)
- [the compound binds to and results in increased activity of PPARA protein] which results in decreased expression of NCAPG2 mRNA (PMID 19710929)
- [the compound co-treated with PPARA] results in increased expression of NCAPH mRNA (PMID 20813756)
- [the compound binds to and results in increased activity of PPARA protein] which results in increased expression of NCEH1 mRNA (PMID 19710929)
- NCF1 protein affects the susceptibility to the compound (PMID 17483499)
- NCF1 protein inhibits the reaction [the compound results in decreased expression of PTH1R mRNA] (PMID 17950772)
- NCF1 protein inhibits the reaction [the compound results in decreased expression of RASGRF1 mRNA] (PMID 17950772)
- NCF1 protein inhibits the reaction [the compound results in decreased expression of RXFP2 mRNA] (PMID 17950772)
- NCF1 protein inhibits the reaction [the compound results in decreased expression of SH3BP2 mRNA] (PMID 17950772)
- NCF1 protein inhibits the reaction [the compound results in decreased expression of SYN1 mRNA] (PMID 17950772)
- NCF1 protein inhibits the reaction [the compound results in decreased expression of SYN2 mRNA] (PMID 17950772)
- NCF1 protein promotes the reaction [the compound results in decreased expression of NGFR mRNA] (PMID 17950772)
- NCF1 protein promotes the reaction [the compound results in decreased expression of NPFFR2 mRNA] (PMID 17950772)
- NCF1 protein promotes the reaction [the compound results in decreased expression of OR10AL6 mRNA] (PMID 17950772)
- NCF1 protein promotes the reaction [the compound results in decreased expression of OR1X2 mRNA] (PMID 17950772)
- NCF1 protein promotes the reaction [the compound results in decreased expression of OR2A57 mRNA] (PMID 17950772)
- NCF1 protein promotes the reaction [the compound results in decreased expression of OR52H2 mRNA] (PMID 17950772)
- NCF1 protein promotes the reaction [the compound results in decreased expression of OR6C210 mRNA] (PMID 17950772)
- NCF1 protein promotes the reaction [the compound results in decreased expression of OR6C214 mRNA] (PMID 17950772)
- NCF1 protein promotes the reaction [the compound results in decreased expression of PITX2 mRNA] (PMID 17950772)
- NCF1 protein promotes the reaction [the compound results in decreased expression of PORCN mRNA] (PMID 17950772)
- NCF1 protein promotes the reaction [the compound results in decreased expression of RAB2 mRNA] (PMID 17950772)
- NCF1 protein promotes the reaction [the compound results in decreased expression of RASSF2 mRNA] (PMID 17950772)
- NCF1 protein promotes the reaction [the compound results in decreased expression of S1PR3 mRNA] (PMID 17950772)
- NCF1 protein promotes the reaction [the compound results in decreased expression of SAA1 mRNA] (PMID 17950772)
- NCF1 protein promotes the reaction [the compound results in decreased expression of SAA2 mRNA] (PMID 17950772)
- NCF1 protein promotes the reaction [the compound results in decreased expression of SCTR mRNA] (PMID 17950772)
- NCF1 protein promotes the reaction [the compound results in decreased expression of SNCB mRNA] (PMID 17950772)
- NCF1 protein promotes the reaction [the compound results in decreased expression of SOD1 mRNA] (PMID 17950772)
- NCF1 protein promotes the reaction [the compound results in decreased expression of TBXA2R mRNA] (PMID 17950772)
- NCF1 protein promotes the reaction [the compound results in decreased expression of TIAM1 mRNA] (PMID 17950772)
- NCF1 protein promotes the reaction [the compound results in decreased expression of TNFRSF8 mRNA] (PMID 17950772)
- NCF1 protein promotes the reaction [the compound results in decreased expression of TRPV3 mRNA] (PMID 17950772)
- NCF1 protein promotes the reaction [the compound results in decreased expression of TWF2 mRNA] (PMID 17950772)
- NCF1 protein promotes the reaction [the compound results in decreased expression of VAMP2 mRNA] (PMID 17950772)
- NCF1 protein promotes the reaction [the compound results in decreased expression of WNT6 mRNA] (PMID 17950772)
- the compound inhibits the reaction [PNPLA2 gene mutant form results in increased expression of NCF1 protein] (PMID 25285770)

Compound: pirinixic acid (MeSH C006253)
